4-hydroxybenzoate methyl ester (cpd32159) in ModelSEED biochemistry

formula C8H8O3, charge 0, mass 152.149; SMILES COC(=O)c1ccc(O)cc1; InChIKey LXCFILQKKLGQFO-UHFFFAOYSA-N

Synonyms: methylparaben

MetaCyc CPD-18691

Formed in:
- S-Adenosyl-L-methionine + 4-Hydroxybenzoate <=> S-Adenosyl-homocysteine + 4-hydroxybenzoate methyl ester (rxn47363, EC 2.1.1.M17)
Consumed in:
- dTDP-rhamnose + 4-hydroxybenzoate methyl ester => H+ + dTDP + 4-O-(alpha-L-rhamnopyranosyl)-hydroxybenzoate methyl ester (rxn42593, EC 2.4.1.M3)